Pathway: glycine biosynthesis
Organism: Macrococcoides caseolyticum (strain JCSC5402) (Macrococcus caseolyticus)

Class: Amino-acid biosynthesis

Sub-pathway: glycine from L-serine
Step 1 of 1: Serine hydroxymethyltransferase, gene glyA (MCCL_1766), UniProt B9E8F5, EC 2.1.2.1
  (6R)-5,10-methylene-5,6,7,8-tetrahydrofolate + glycine + H2O = (6S)-5,6,7,8-tetrahydrofolate + L-serine [RHEA:15481]
  Cofactors: pyridoxal 5'-phosphate
  Location: Cytoplasm
  Evidence for the pathway: by sequence model
